MNXR186754: L-glutamate-5-semialdehyde N-acetyltransferase

Reaction: acetyl-CoA (MNXM1104266) + (S)-azetidine-2-carboxylate (MNXM31784) = H(+) (MNXM1) + CoA (MNXM727276) + (2S)-N-acetylazetidine-2-carboxylate (MNXM818875)
Mass and charge balanced.
Compounds:
- acetyl-CoA (MNXM1104266; chebi:57288), C23H34N7O17P3S, charge -4, SMILES CC(=O)SCCNC(=O)CCNC(=O)[C@H](O)C(C)(C)COP(=O)([O-])OP(=O)([O-])OC[C@H]1O[C@@H](N2C=NC3=C2N=CN=C3N)[C@H](O)[C@@H]1OP(=O)([O-])[O-]
- (S)-azetidine-2-carboxylate (MNXM31784; chebi:231534), C4H7NO2, charge 0, SMILES O=C([O-])[C@@H]1CC[NH2+]1
- H(+) (MNXM1; mnx:PROTON), H, charge 1, SMILES [H+]
- CoA (MNXM727276; chebi:57287), C21H32N7O16P3S, charge -4, SMILES CC(C)(COP(=O)([O-])OP(=O)([O-])OC[C@H]1O[C@@H](N2C=NC3=C2N=CN=C3N)[C@H](O)[C@@H]1OP(=O)([O-])[O-])[C@@H](O)C(=O)NCCC(=O)NCCS
- (2S)-N-acetylazetidine-2-carboxylate (MNXM818875; chebi:231539), C6H8NO3, charge -1, SMILES CC(=O)N1CC[C@H]1C(=O)[O-]
EC numbers: 2.3.1.271 (L-glutamate-5-semialdehyde N-acetyltransferase)

The same reaction in each source database:
- MetaCyc RXN-19375: acetyl-CoA + (S)-azetidine-2-carboxylate => (2S)-1-acetylazetidine-2-carboxylate + coenzyme A + H+
- Rhea 80507: (S)-azetidine-2-carboxylate + acetyl-CoA = (2S)-N-acetylazetidine-2-carboxylate + CoA + H(+)
- ModelSEED rxn46229: Acetyl-CoA + Azetidyl-2-carboxylic acid = CoA + H+ + (2S)-1-acetylazetidine-2-carboxylate
